Organism: Drosophila melanogaster

Steps, following the curated links (steps without a link are placed after those that make their inputs):

1. Translocation
Moves between compartments (not named in the source): Dpp:Scw:Sog:Tsg
Location: extracellular
Where:
  Dpp:Scw:Sog:Tsg = complex of Tsg, Dpp:Scw, Sog
  Dpp:Scw = complex of Scw, Dpp
References, PMID: 18706811, 15797386, 16368928, 15916937

2. Binding
dad gene + p300/CBP + Mad:Medea => Mad:Medea:p300/CBP:responsive element of dad
Location: nucleus
Where:
  dad gene = complex of responsive element of dad (IGS_0000028) (DNA), coding region of dad (IMR_0003029) (DNA)
  p300/CBP: any of EP300, CREBBP
  Mad:Medea = complex of Mad_p {phosphorylated}, Medea
  Mad:Medea:p300/CBP:responsive element of dad = complex of p300/CBP, dad gene, Mad:Medea
References, PMID: 19855013, 9693372
Next: step 3

3. Transcription
Template: coding region of dad (IMR_0003029) (DNA)
Product: mRNA of dad (IGS_0000040)
Location: nucleus
Regulated by: Mad:Medea
References, PMID: 19855013, 9693372, 9335506
Next: step 4

4. Translocation
mRNA of dad (IGS_0000040) [nucleus] => mRNA of dad (IGS_0000040) [cytosol]
References, PMID: 19855013, 9693372
Next: step 5

5. Translation
Template: mRNA of dad (IGS_0000040)
Product: Dad
Location: cytosol
References, PMID: 19855013, 9693372
Next: step 6, step 7, step 8

6. Binding
Dpp:Tkv:Punt [plasma membrane] + Dad [cytosol] => Dpp:Tkv:Punt:Dad [plasma membrane]
Where:
  Dpp:Tkv:Punt = complex of Tkv:Punt {form 1}, Dpp dimer
  Tkv:Punt {form 1} = complex of 2 Punt (put), 2 Tkv_p {phosphorylated}
  Dpp dimer = complex of 2 Dpp
  Dpp:Tkv:Punt:Dad = complex of Dad, Dpp:Tkv:Punt
References, PMID: 19855013, 18588885, 9693372, 10950309

7. Binding
Dad [cytosol] + Scw:Sax:Punt [plasma membrane] => Scw:Sax:Punt:Dad [plasma membrane]
Where:
  Scw:Sax:Punt = complex of Scw dimer, Sax:Punt {form 2}
  Scw dimer = complex of 2 Scw
  Sax:Punt {form 2} = complex of 2 Punt (put), 2 Sax_p {phosphorylated}
  Scw:Sax:Punt:Dad = complex of Scw:Sax:Punt, Dad
References, PMID: 19855013, 18588885, 10950309

8. Binding
Dpp:Scw:Tkv:Punt:Sax [plasma membrane] + Dad [cytosol] => Dpp:Scw:Tkv:Punt:Sax:Dad [plasma membrane]
Where:
  Dpp:Scw:Tkv:Punt:Sax = complex of Tkv:Punt:Sax {form 2}, Dpp:Scw
  Tkv:Punt:Sax {form 2} = complex of Tkv_p {phosphorylated}, Sax_p {phosphorylated}, 2 Punt (put)
  Dpp:Scw:Tkv:Punt:Sax:Dad = complex of Dpp:Scw:Tkv:Punt:Sax, Dad
References, PMID: 19855013, 18588885, 10950309

9. Binding
Mad:Medea + p300/CBP + target gene {form 5} => Mad:Medea:p300/CBP:responsive element
Location: nucleus
Where:
  target gene {form 5} = complex of responsive element of target gene (IGS_0000028), coding region of target gene (IMR_0003029)
  Mad:Medea:p300/CBP:responsive element = complex of p300/CBP, target gene {form 5}, Mad:Medea
References, PMID: 11432817, 16368928
Next: step 10

10. Transcription
Template: coding region of target gene (IMR_0003029)
Product: mRNA of target gene (IGS_0000040)
Location: nucleus
Regulated by: Mad:Medea
References, PMID: 18706811, 10357889

11. Binding
Scw + Dpp => Dpp:Scw
Location: endoplasmic reticulum
References, PMID: 15797386, 18706811
Next: step 12

12. Translocation
Dpp:Scw [endoplasmic reticulum] => Dpp:Scw [extracellular]
References, PMID: 15797386

13. Transcription
Template: coding region of spalt (IMR_0003029) (DNA)
Product: mRNA of spalt (IGS_0000040)
Location: nucleus
Regulated by: Mad:Medea
References, PMID: 10357889

14. Transcription
Template: coding region of vestigial (IMR_0003029) (DNA)
Product: mRNA of vestigial (IGS_0000040)
Location: nucleus
Regulated by: Mad:Medea
References, PMID: 10357889

15. Transcription
Template: coding region of omb (IMR_0003029) (DNA)
Product: mRNA of omb (IGS_0000040)
Location: nucleus
Regulated by: Mad:Medea
References, PMID: 10357889

Participating genes (sub-pathways included) (11): Dad, Mad, Med, dpp, put, sax, scw, sog, tkv, tld, tsg
Homo sapiens genes: CREBBP, EP300, IGS_0000028, IGS_0000040, IMR_0003029, MAML1, MAML2, MAML3, SMARCA4, WT1

These steps make up the pathway: BMP signaling in Drosophila ( BMP signaling in Drosophila )
INOH (Pathway Commons 12) MI0035005; GO: BMP signaling pathway (GO:0030509)

Contains the pathways:
- BMP signaling in Drosophila (dorsolateral) ( BMP signaling in Drosophila ) (followed by: ; ; ; ; )
- BMP signaling in Drosophila (dorsal midline) ( BMP signaling in Drosophila ) (followed by: ; ; )

References, PMID: 9174659, 10357889, 8702186, 15916937, 18706811, 9759503, 16368928, 15797386